retinal
Type: small molecule
Organism: Homo sapiens
Identifier: CHEBI:15035

Curated causal relations that act on it:
- DHRS9 (Dehydrogenase/reductase SDR family member 9) up-regulates the quantity of retinal (small molecule) by chemical modification.
  Evidence (PMID 21621639; Homo sapiens): Currently, at least three RDH seem physiologically involved in converting all-trans-retinol into all-trans-retinal: RDH1, RDH10 and DHRS11
- RDH10 (Retinol dehydrogenase 10) up-regulates the quantity of retinal (small molecule) by chemical modification.
  Evidence (PMID 21621639; Homo sapiens): Currently, at least three RDH seem physiologically involved in converting all-trans-retinol into all-trans-retinal: RDH1, RDH10 and DHRS11
- RDH5 (Retinol dehydrogenase 5) up-regulates the quantity of retinal (small molecule) by chemical modification.
  Evidence (PMID 21621639; Homo sapiens): Currently, at least three RDH seem physiologically involved in converting all-trans-retinol into all-trans-retinal: RDH1, RDH10 and DHRS11
- retinol (small molecule) up-regulates the quantity of retinal (small molecule) as its precursor.
  Evidence (PMID 21621639; Homo sapiens): Currently, at least three RDH seem physiologically involved in converting all-trans-retinol into all-trans-retinal: RDH1, RDH10 and DHRS9
- ALDH1A1 (Aldehyde dehydrogenase 1A1) down-regulates the quantity of retinal (small molecule) by chemical modification.
  Evidence (PMID 21621639; Homo sapiens): All-trans-retinoic acid (atRA) provides essential support to diverse biological systems and physiological processes.  An accrual of biochemical, physiological and genetic data have identified specific functional outcomes for the retinol dehydrogenases, RDH1, RDH10, and DHRS9, as physiological catalysts of the first step in atRA biosynthesis, and for the retinal dehydrogenases RALDH1, RALDH2, and RALDH3, as catalysts of the second and irreversible step.
- ALDH1A2 (Retinal dehydrogenase 2) down-regulates the quantity of retinal (small molecule) by chemical modification.
  Evidence (PMID 21621639; Homo sapiens): All-trans-retinoic acid (atRA) provides essential support to diverse biological systems and physiological processes.  An accrual of biochemical, physiological and genetic data have identified specific functional outcomes for the retinol dehydrogenases, RDH1, RDH10, and DHRS9, as physiological catalysts of the first step in atRA biosynthesis, and for the retinal dehydrogenases RALDH1, RALDH2, and RALDH3, as catalysts of the second and irreversible step.
- ALDH1A3 (Retinaldehyde dehydrogenase 3) down-regulates the quantity of retinal (small molecule) by chemical modification.
  Evidence (PMID 21621639; Homo sapiens): All-trans-retinoic acid (atRA) provides essential support to diverse biological systems and physiological processes.  An accrual of biochemical, physiological and genetic data have identified specific functional outcomes for the retinol dehydrogenases, RDH1, RDH10, and DHRS9, as physiological catalysts of the first step in atRA biosynthesis, and for the retinal dehydrogenases RALDH1, RALDH2, and RALDH3, as catalysts of the second and irreversible step.